Organism: Teredinibacter turnerae (strain ATCC 39867 / T7901)

Sub-pathway: L-ectoine from L-aspartate 4-semialdehyde
Step 3 of 3: L-ectoine synthase, gene ectC (TERTU_3380), UniProt C5BQN7, EC 4.2.1.108
  (2S)-4-acetamido-2-aminobutanoate = L-ectoine + H2O [RHEA:17281]
  Function: Catalyzes the circularization of gamma-N-acetyl-alpha,gamma-diaminobutyric acid (ADABA) to ectoine (1,4,5,6-tetrahydro-2-methyl-4-pyrimidine carboxylic acid), which is an excellent osmoprotectant.
  Evidence for the pathway: by sequence model

Pathway: ectoine biosynthesis (amine and polyamine biosynthesis) in Teredinibacter turnerae (strain ATCC 39867 / T7901).
